Polystyrenes
organism not stated, Comparative Toxicogenomics Database, MeSH D011137

Interactions in context:
- [Microplastics results in increased abundance of Polystyrenes analog] which results in increased expression of CTNNB1 mRNA (PMID 39053876)
- [Microplastics results in increased abundance of Polystyrenes] which results in increased expression of CTNNB1 mRNA (PMID 39053876)
- [Microplastics results in increased abundance of Polystyrenes analog] which results in increased expression of FN1 mRNA (PMID 39053876)
- [Microplastics results in increased abundance of Polystyrenes analog] which results in increased expression of MMP7 mRNA (PMID 39053876)
- [Microplastics results in increased abundance of Polystyrenes] which results in increased expression of MMP7 mRNA (PMID 39053876)
- [Microplastics results in increased abundance of Polystyrenes analog] which results in increased expression of SNAI1 mRNA (PMID 39053876)
- [Microplastics results in increased abundance of Polystyrenes] which results in increased expression of SNAI1 mRNA (PMID 39053876)
